Renilla luciferin (cpd00723) in ModelSEED biochemistry

formula C26H21N3O2, charge 0, mass 407.0; SMILES Oc1ccc(-c2cn3c(O)c(Cc4ccccc4)nc3c(Cc3ccccc3)n2)cc1; InChIKey MGTUVUVRFJVHAL-UHFFFAOYSA-N

Synonyms: 2,8-dibenzyl-6-(4-hydroxyphenyl)imidazo[1,2-a]pyrazin-3(7H)-one; 2-deoxycoelenterazine; coelenterazine h; renillluciferin

KEGG C00982; MetaCyc RENILLA-LUCIFERIN; ChEBI 16531

Formed in:
- Adenosine 3-5-bisphosphate + H+ + Luciferyl sulfate => 3-phosphoadenylylsulfate + Renilla luciferin (rxn02249, EC 2.8.2.10)
Consumed in:
- O2 + Renilla luciferin <=> CO2 + Oxidized Renilla luciferin + hn (rxn06321, EC 1.13.12.5)
- O2 + Renilla luciferin <=> CO2 + H+ + Oxidized Renilla luciferin + Sulfur-Acceptors (rxn48930)
- O2 + Renilla luciferin => coelenterazine h dioxetanone (rxn53636)